zwa (ZFIN:ZDB-GENE-070117-2489)
GO-CAM causal activity model. Organism: Danio rerio.

Annotated activities:
- ZDB-GENE-070117-2489 acts causally upstream of or within pigmentation [mutant phenotype: PMID 9007256]